Aziridines
Homo sapiens, Comparative Toxicogenomics Database, MeSH D001388

Aziridines analog results in decreased expression of mRNA:
- CXCL8, IL6 (PMID 16243974)

Aziridines analog results in decreased expression of protein:
- BCL2 (PMID 15174162)

Interactions in context:
- Aziridines analog inhibits the reaction [TNF protein results in increased expression of IL6 mRNA] (PMID 16243974)
- NR3C1 protein promotes the reaction [Aziridines analog inhibits the reaction [TNF protein results in increased expression of IL6 mRNA]] (PMID 16243974)

Effects on cell and tissue processes:
- Aziridines analog results in increased positive regulation of apoptotic process, in Hep G2 Cells (PMID 15174162)
- Aziridines analog results in increased regulation of cell cycle, in Hep G2 Cells (PMID 15174162)
